MNXR105656: Y+LAT2 Utilized transport

Reaction: L-valine (MNXM199) [side 1] + Na(+) (MNXM27) [side 2] + L-serine (MNXM737787) [side 2] = L-valine (MNXM199) [side 2] + Na(+) (MNXM27) [side 1] + L-serine (MNXM737787) [side 1]
Mass and charge balanced. Transport between compartments.

The same reaction in each source database:
- BiGG r1728 (Y+LAT2 Utilized transport): Sodium [cytosol] + L-Serine [cytosol] + L-Valine [extracellular] = L-Valine [cytosol] + Sodium [extracellular] + L-Serine [extracellular]
- VMH r1728: Sodium [extracellular] + L-serine [extracellular] + L-valine [cytosol] => Sodium [cytosol] + L-serine [cytosol] + L-valine [extracellular]
